Fatty acid elongation in Corynebacterium striatum
Subsystem of iCstr1197FB23 (BioModels MODEL2304270003), a genome-scale metabolic model of Corynebacterium striatum. It holds 13 reactions and 6 genes.

- H2O + Palmitoyl-CoA (n-C16:0CoA) → CoA + H+ + Hexadecanoate (n-C16:0) in the default. Fatty-acid-CoA thioesterase (hexadecanoate) (EC 3.1.2.2, 3.1.2.22), encoded by I6J27_08755 or I6J27_05240.
- 3-Oxohexanoyl-CoA + H+ + NADH ⇌ (S)-3-Hydroxyhexanoyl-CoA + NAD+ in the default. 3-hydroxyacyl-CoA dehydrogenase (3-oxohexanoyl-CoA) (EC 1.1.1.211, 1.1.1.35), encoded by I6J27_13080 or I6J27_03690.
- (S)-3-Hydroxyhexanoyl-CoA ⇌ H2O + Trans-Hex-2-enoyl-CoA in the default. 3-hydroxyacyl-CoA dehydratase (3-hydroxyhexanoyl-CoA) (EC 4.2.1.17, 4.2.1.74), encoded by I6J27_03695 or I6J27_03705.
- 3-Oxooctanoyl-CoA + H+ + NADH ⇌ (S)-3-Hydroxyoctanoyl-CoA + NAD+ in the default. 3-hydroxyacyl-CoA dehydrogenase (3-oxooctanoyl-CoA) (EC 1.1.1.211, 1.1.1.35), encoded by I6J27_13080 or I6J27_03690.
- (S)-3-Hydroxyoctanoyl-CoA ⇌ H2O + Trans-Oct-2-enoyl-CoA in the default. 3-hydroxyacyl-CoA dehydratase (3-hydroxyoctanoyl-CoA) (EC 4.2.1.17, 4.2.1.74), encoded by I6J27_03695 or I6J27_03705.
- 3-Oxodecanoyl-CoA + H+ + NADH ⇌ (S)-3-Hydroxydecanoyl-CoA + NAD+ in the default. 3-hydroxyacyl-CoA dehydrogenase (3-oxodecanoyl-CoA) (EC 1.1.1.211, 1.1.1.35), encoded by I6J27_13080 or I6J27_03690.
- (S)-3-Hydroxydecanoyl-CoA ⇌ Trans-Dec-2-enoyl-CoA + H2O in the default. 3-hydroxyacyl-CoA dehydratase (3-hydroxydecanoyl-CoA) (EC 4.2.1.17, 4.2.1.74), encoded by I6J27_03695 or I6J27_03705.
- 3-Oxododecanoyl-CoA + H+ + NADH ⇌ (S)-3-Hydroxydodecanoyl-CoA + NAD+ in the default. 3-hydroxyacyl-CoA dehydrogenase (3-oxododecanoyl-CoA) (EC 1.1.1.211, 1.1.1.35), encoded by I6J27_13080 or I6J27_03690.
- (S)-3-Hydroxydodecanoyl-CoA ⇌ Trans-Dodec-2-enoyl-CoA + H2O in the default. 3-hydroxyacyl-CoA dehydratase (3-hydroxydodecanoyl-CoA) (EC 4.2.1.17, 4.2.1.74), encoded by I6J27_03695 or I6J27_03705.
- 3-Oxotetradecanoyl-CoA + H+ + NADH ⇌ (S)-3-Hydroxytetradecanoyl-CoA + NAD+ in the default. 3-hydroxyacyl-CoA dehydrogenase (3-oxotetradecanoyl-CoA) (EC 1.1.1.211, 1.1.1.35), encoded by I6J27_13080 or I6J27_03690.
- (S)-3-Hydroxytetradecanoyl-CoA ⇌ H2O + Trans-Tetradec-2-enoyl-CoA in the default. 3-hydroxyacyl-CoA dehydratase (3-hydroxytetradecanoyl-CoA) (EC 4.2.1.17, 4.2.1.74), encoded by I6J27_03695 or I6J27_03705.
- 3-Oxohexadecanoyl-CoA + H+ + NADH ⇌ (S)-3-Hydroxyhexadecanoyl-CoA + NAD+ in the default. 3-hydroxyacyl-CoA dehydrogenase (3-oxohexadecanoyl-CoA) (EC 1.1.1.211, 1.1.1.35), encoded by I6J27_13080 or I6J27_03690.
- (S)-3-Hydroxyhexadecanoyl-CoA ⇌ H2O + Trans-Hexadec-2-enoyl-CoA in the default. 3-hydroxyacyl-CoA dehydratase (3-hydroxyhexadecanoyl-CoA) (EC 4.2.1.17, 4.2.1.74), encoded by I6J27_03695 or I6J27_03705.